A compound

## Properties
* Formula: C4H8O3
* Exact mass: 104.0473
* Mol weight: 104.10

## Reactions
* (R)-3-((R)-3-Hydroxybutanoyloxy)butanoate + H2O <=> 2 this compound (R00048, EC 3.1.1.22)
* this compound + NAD+ <=> Acetoacetate + NADH + H+ (R01361, EC 1.1.1.30)

## Pathways
* Butanoate metabolism (map00650)
* Metabolic pathways (map01100)
* cAMP signaling pathway (map04024)

## Modules
* Ketone body biosynthesis, acetyl-CoA => acetoacetate/3-hydroxybutyrate/acetone (M00088)

## Classification
* Compounds with biological roles > Organic acids > Carboxylic acids > Hydroxycarboxylic acids
* Lipids > FA  Fatty acyls > FA01 Fatty Acids and Conjugates > FA0105 Hydroxy fatty acids

Name of this compound: (R)-3-Hydroxybutanoate
KEGG compound C01089
Also called: (R)-3-Hydroxybutanoic acid; (R)-3-Hydroxybutyric acid; D-beta-Hydroxybutyric acid

## Cross-references
* CAS: 625-72-9
* PubChem: 4324
* ChEBI: 10983 17066
* LIPIDMAPS: LMFA01050243
* PDB-CCD: 3HR[PDBj]
* J-GLOBAL: J5.217E
